NR2C1 (nuclear receptor subfamily 2, group C, member 1)
Signalling relations curated in SPIKE. Organism: Homo sapiens.

Interacts with: AR (IP) [PMID 16713569]